Rgs5 (MGI:MGI:1098434)
GO-CAM causal activity model. Organism: Mus musculus.

Annotated activities:
- Rgs5 has GTPase activator activity [PMID 11342430]
- Rgs5 acts causally upstream of or within G protein-coupled receptor signaling pathway [PMID 11342430]